Organism: Spinacia oleracea (Spinach)

Sub-pathway: S-adenosylmethioninamine from S-adenosyl-L-methionine
Step 1 of 1: S-adenosylmethionine decarboxylase proenzyme, gene SAMDC, UniProt P46255, EC 4.1.1.50
  S-adenosyl-L-methionine + H(+) = S-adenosyl 3-(methylsulfanyl)propylamine + CO2 [RHEA:15981]
  Cofactors: pyruvate

Pathway: S-adenosylmethioninamine biosynthesis (amine and polyamine biosynthesis) in Spinacia oleracea (Spinach).
